5-aminosalicylate (cpd23546) in ModelSEED biochemistry

formula C7H6NO3, charge -1, mass 153.0; SMILES Nc1ccc(O)c(C(=O)[O-])c1; InChIKey KBOPZPXVLCULAV-UHFFFAOYSA-M

Synonyms: 3-carboxy-4-hydroxyaniline; 5-amino-2-hydroxybenzoate; 5-amino-2-hydroxybenzoic acid; 5-aminosalicylate anion; 5-aminosalicylate(1-); 5-aminosalicylic acid; mesalaminate; mesalaminate anion

MetaCyc CPD-12711; ChEBI 20551

Consumed in:
- O2 + 5-aminosalicylate => H+ + (2Z,4E)-4-amino-6-oxohepta-2,4-dienedioate (rxn43702, EC 1.13.11.86)
- Acetyl-CoA + 5-aminosalicylate <=> CoA + 5-acetamido-2-hydroxybenzoate (rxn46060)